11-dehydro-thromboxane B2
Rattus norvegicus, Comparative Toxicogenomics Database, MeSH C049235

Effects on cell and tissue processes:
- [Tetrachlorodibenzodioxin results in increased arachidonic acid metabolic process] which results in increased abundance of 11-dehydro-thromboxane B2, in Liver (PMID 32387183)
